# Sebetralstat (JAN/USAN/INN)
KEGG drug D12396
Also called: Ekterly (TN)

[Properties]
  Formula: C26H26FN5O4
  Exact mass: 491.1969
  Mol weight: 491.51

[Efficacy]
  Antiangioedema, Plasma kallikrein inhibitor

[Diseases]
  Hereditary angioedema

[Targets]
  KLKB1

[Pathways of the targets]
  Complement and coagulation cascades (hsa04610)

[Metabolism]
  Enzyme: CYP3A4; CYP2C8

[Class]
  Metabolizing enzyme substrate
  DG02918  CYP2C8 substrate
  DG01633  CYP3A/CYP3A4 substrate
  DG02913  CYP3A4 substrate

[Classification]
  Anatomical Therapeutic Chemical (ATC) classification > B BLOOD AND BLOOD FORMING ORGANS > B06 OTHER HEMATOLOGICAL AGENTS > B06A OTHER HEMATOLOGICAL AGENTS > B06AC Drugs used in hereditary angioedema > B06AC08 Sebetralstat
  USP drug classification > Immunological Agents > Angioedema Agents > Kallikrein Inhibitors > Sebetralstat
  Therapeutic category of drugs in Japan > 4  Agents affecting cellular function > 44  Allergic agents > 449  Miscellaneous > 4490  Miscellaneous
  Drug groups > Metabolizing enzyme substrate > DG02918  CYP2C8 substrate
  Drug groups > Metabolizing enzyme substrate > DG01633  CYP3A/CYP3A4 substrate > DG02913  CYP3A4 substrate
  Target-based classification of drugs > Peptidases and inhibitors > Serine peptidases > Chymotrypsin family > KLKB1
  New drug approvals in the USA [br08319.html] > New molecular entities and new therapeutic biological products
  New drug approvals in Europe [br08329.html] > European public assessment reports (EPAR) authorised medicine
  New drug approvals in Japan [br08318.html] > Drugs with new active ingredients
  New drug approvals in the USA, Europe and Japan [br08328.html] > Approval dates by FDA, EMA and PMDA
  Drug metabolizing enzymes and transporters [br08309.html] > Drug metabolizing enzymes

[Comment]
  Treatment of attacks of hereditary angioedema
  Therapeutic category: 4490
  ATC code: B06AC08
  Product: D12396<JP/US>

[Cross-references]
  CAS: 1933514-13-6
  PubChem: 497620809
